Drug: Mitumomab (USAN/INN)
KEGG drug D05061

Properties:
- Type: Monoclonal antibody

Efficacy:
- Antineoplastic

Targets:
- GD3

Cross-references:
- CAS: 216503-58-1
- PubChem: 47206788
